DNA-3-methyladenines (cpd36947) in ModelSEED biochemistry

formula C11H14N5O9P2R2, charge -1; SMILES *OP(=O)([O-])OC[C@H]1O[C@@H](n2cnc3c(=N)[nH+]cn(C)c32)C[C@@H]1OP(=O)([O-])O*

Synonyms: a DNA with N3-methyladenine; an N3-methyladenine in DNA

MetaCyc DNA-3-methyladenines

Consumed in:
- H2O + DNA-3-methyladenines <=> 3-Methyladenine + DNA-containing-a-Apyrimidinic-Sites (rxn47448, EC 3.2.2.20)
- H2O + DNA-3-methyladenines <=> 3-Methyladenine + DNA-containing-abasic-Sites (rxn60489)